# XPO1 (exportin 1)

Organism: Homo sapiens
Source: PhosphoSitePlus regulatory sites

Modified sites with a known effect (2):
- S391 phosphorylation: SPFSTSAsPLLSGSQ | function: molecular association, regulation; intracellular localization | process: cell cycle regulation; cytoskeletal reorganization | protein binding: RAN (induced) | PMID 23729730
- S1055 phosphorylation: EKHKRQMsVPGIFNP | function: activity, induced; intracellular localization | process: autophagy, induced; signaling pathway regulation | note: Hippo signaling pathway; regulates subcellular localization (nuclear exit) of NDR1 (aka STK38), Beclin1 and YAP1 | PMID 31544310

Protein type: Karyopherin; Nuclear export; Nuclear import; Nucleolus
UniProt: O14980
